2-deoxy-D-ribose 1-phosphate degradation in Elusimicrobium minutum (strain Pei191)

Class: Carbohydrate degradation

Sub-pathway: D-glyceraldehyde 3-phosphate and acetaldehyde from 2-deoxy-alpha-D-ribose 1-phosphate
Step 1 of 2: Phosphopentomutase, gene deoB (Emin_0280), UniProt B2KBT7, EC 5.4.2.7
  2-deoxy-alpha-D-ribose 1-phosphate = 2-deoxy-D-ribose 5-phosphate [RHEA:27658]
  alpha-D-ribose 1-phosphate = D-ribose 5-phosphate [RHEA:18793]
  Cofactors: Mn(2+)
  Location: Cytoplasm
  Evidence for the pathway: by sequence model
Step 2 of 2: Deoxyribose-phosphate aldolase, gene deoC (Emin_0152), UniProt B2KBN0, EC 4.1.2.4
  2-deoxy-D-ribose 5-phosphate = D-glyceraldehyde 3-phosphate + acetaldehyde [RHEA:12821]
  Location: Cytoplasm
  Function: Catalyzes a reversible aldol reaction between acetaldehyde and D-glyceraldehyde 3-phosphate to generate 2-deoxy-D-ribose 5-phosphate.
  Evidence for the pathway: by sequence model
